Pathway figure: Targeting non-coding RNAs in unstable atherosclerotic plaques: Mechanism, regulation, possibilities, and limitations
Paper: Targeting non-coding RNAs in unstable atherosclerotic plaques: Mechanism, regulation, possibilities, and limitations. Xiaoxin Li, et al. Int J Biol Sci. 2021;17(13):3413-3427. PMC8416736, F3
Possible Homo sapiens genes, matched automatically to the figure's text: SRF, IL1B, CCL2, KLF4, FAS, FADD, SIRT6

Caption: Regulatory mechanism of VSMC in unstable plaques. Serum response factor (SRF) blocks the inflammatory pathway by inhibiting ERK/JNK/C-Jun pathway and the expression of IL-1β, IL-6 and CCL2. ROS activates the phosphorylation of AMPK and induces phenotypic transformation of VSMCs through the klf4-dependent IκBα/NF-κB p65 pathway. Sirtuin6 (SIRT6) promotes the increase of IL-1β and IL-18 and induces VSMCs senescence by activating the phosphorylated p38/JNK/ERK1-Beat 2 pathway.
